Reaction: ATP + L-Glutamate + L-Norvaline <-> ADP + Phosphate + L-gamma-Glutamyl-L-norvaline (SABIO-RK)

Escherichia coli: glutamate---cysteine ligase (EC 6.3.2.2), gshA (P0A6W9), gshA (P0A6X0), gshA (Q8X900). Source: Escherichia coli gamma-Glutamylcysteine Synthetase (PMID 11675389).
  ATP + L-Norvaline + L-Glutamate => L-gamma-Glutamyl-L-norvaline + Phosphate + ADP; cofactor Mn2+; recombinant; pH 8.2, 37 °C; concentration(Mn2+) 0.01 M, Vmax 25.28 ± 1.667 mol s^-1 g^-1, concentration(L-Glutamate) 0.025 M, Km(L-Norvaline) 0.0163 ± 0.0024 M, concentration(ATP) 0.01 M
Escherichia coli: glutamate---cysteine ligase (EC 6.3.2.2), gshA (Q8X900), gshA (P0A6W9), gshA (P0A6X0). Source: Escherichia coli gamma-Glutamylcysteine Synthetase (PMID 11675389).
  L-Norvaline + L-Glutamate + ATP => ADP + Phosphate + L-gamma-Glutamyl-L-norvaline; cofactor Mg2+; recombinant; pH 8.2, 37 °C; Vmax 161.4 ± 18.61 mol s^-1 g^-1, Km(L-Norvaline) 0.061 ± 0.007 M, concentration(L-Glutamate) 0.025 M, concentration(ATP) 0.01 M, concentration(Mg2+) 0.025 M